Molecular Genetics of Marfan Syndrome
The Molecular Genetics of Marfan Syndrome. Qiu Du, et al. Int J Med Sci. 2021;18(13):2752-2766. PMC8241768, F1

The transduction of TGF-β pathway signaling. A: the normal fibrillin-1 as a structural component of extracellular matrix microfibrils participates in the matrix sequestering of TGF-β. B: mutant fibrillin-1 loss interactions with LTBP, hence increasing the concentration of TGF-β in the extracellular matrix and upregulating the TGF-β pathway signal.

Text mining of the figure suggests these Homo sapiens genes: SMAD2, SMAD3, SMAD4, SKI, LAP
Text mining of the figure suggests these Mus musculus genes: Smad2, Smad3, ras, Smad4, Ski
